Pathway figure: Suggested model of c-Cbl regulating Beta-catenin
Paper: The c-Cbl Ubiquitin Ligase Regulates Nuclear β-Catenin and Angiogenesis by Its Tyrosine Phosphorylation Mediated through the Wnt Signaling Pathway. Sowmya Shivanna, et al. J Biol Chem. 2015 May 15;290(20):12537-12546. PMC4432275, F6

Caption: Suggested model of c-Cbl regulating β-catenin. In the Wnt-off phase, c-Cbl exists in cytosol predominantly as monomers, but dimers are also observed. The dimerized species of c-Cbl binds and degrades β-catenin. Wnt-on phase is characterized by hypophosphorylated β-catenin, a species that interacts with c-Cbl, but not other E3 ligases such as β-TrCP or Jade-1. β-Catenin translocates into the nucleus to activate transcription of Wnt target genes (active β-catenin). In parallel, Wnt activation phosphorylates Tyr-731 on c-Cbl to increase its dimerization through the UBA domain facilitating its nuclear translocation. The dimerization also enhances binding and degradation of active β-catenin. Thus, in the Wnt-on phase, c-Cbl chases and suppresses a rapidly expanding pool of active β-catenin.
